Organism: Homo sapiens
Source: CollecTRI2
Regulator class: DNA-binding transcription factor
Content: signed links from curated resources and from text mining of abstracts (ExTRI2); counts in brackets are statements of an increase or a decrease

Activated targets (34):
- IKZF3 (IKAROS family zinc finger 3): ExTRI2, NTNU Curated; PMID 17383641
- IGF1 (insulin like growth factor 1): ExTRI2; PMID 34983307
- UHRF1 (ubiquitin like with PHD and ring finger domains 1): ExTRI2; PMID 29618490
- VEGFA (vascular endothelial growth factor A): ExTRI2; PMID 35001801
- LINC00520 (long independently transcribed non-coding RNA 520): ExTRI2; PMID 35309319, 31943575
- CDH1 (cadherin 1): ExTRI2, NTNU Curated; PMID 23752226, 25130738
- SPIB (Spi-B transcription factor): ExTRI2; PMID 36894688
- SQLE (squalene epoxidase): ExTRI2 (2 up, 0 down); PMID 37705742
- PTPN6 (protein tyrosine phosphatase non-receptor type 6): ExTRI2, NTNU Curated; PMID 21719561
- PAX5 (paired box 5): ExTRI2; PMID 36894688
- RPE65 (retinoid isomerohydrolase RPE65): TFactS
- DAGLB (diacylglycerol lipase beta): ExTRI2; PMID 35217685
- MDC1 (mediator of DNA damage checkpoint 1): ExTRI2 (3 up, 0 down); PMID 35624466
- LCP1 (lymphocyte cytosolic protein 1): ExTRI2 (4 up, 0 down); PMID 16281503, 28981098
- LGALS1 (galectin 1): ExTRI2 (4 up, 0 down); PMID 29975570
- TK1 (thymidine kinase 1): ExTRI2 (3 up, 0 down); PMID 36074102
- PENK (proenkephalin): TFactS, DoRothEA_A (2 up, 0 down); PMID 1828294
- TRERNA1 (translation regulatory long non-coding RNA 1): ExTRI2; PMID 29845218
- ACSL4 (acyl-CoA synthetase long chain family member 4): ExTRI2; PMID 11485311
- DVL1 (dishevelled segment polarity protein 1): ExTRI2; PMID 30026867
- ACTA1 (actin alpha 1, skeletal muscle): ExTRI2; PMID 25130738
- TGFB1 (transforming growth factor beta 1): CytReg (2 up, 0 down); PMID 12794825
- BPTF (bromodomain PHD finger transcription factor): ExTRI2; PMID 37170211
- CDK2 (cyclin dependent kinase 2): ExTRI2; PMID 25261373
- LASP1 (LIM and SH3 protein 1): ExTRI2; PMID 31943575
- IGF2BP1 (insulin like growth factor 2 mRNA binding protein 1): ExTRI2 (4 up, 0 down); PMID 36074102
- TACR1 (tachykinin receptor 1): ExTRI2; PMID 37033943
- SPI1 (Spi-1 proto-oncogene): ExTRI2; PMID 36894688
- SALL2 (spalt like transcription factor 2): ExTRI2, TRRUST, SIGNOR (4 up, 0 down); PMID 21228219, 24040083
- FOXK1 (forkhead box K1): ExTRI2 (2 up, 0 down); PMID 34630654
- LAPTM4B (lysosomal protein transmembrane 4 beta): ExTRI2 (5 up, 0 down); PMID 29378908, 29337428
- B4GALNT2 (beta-1,4-N-acetyl-galactosaminyltransferase 2 (SID blood group)): ExTRI2; PMID 31036568
- LEF1 (lymphoid enhancer binding factor 1): ExTRI2; PMID 30026867
- TNFRSF4 (TNF receptor superfamily member 4): ExTRI2; PMID 37060810

Repressed targets (21):
- AGT (angiotensinogen): ExTRI2, NTNU Curated (0 up, 3 down); PMID 9931457
- CASP9 (caspase 9): ExTRI2 (1 up, 1 down); PMID 15944155, 22615908
- CAT (catalase): ExTRI2; PMID 9931457
- CD4 (CD4 molecule): ExTRI2, NTNU Curated (0 up, 6 down); PMID 21873191
- CDKN1A (cyclin dependent kinase inhibitor 1A): ExTRI2, TRRUST, NTNU Curated (2 up, 26 down); PMID 19270520, 18818310, 23949224, 30541550, 23874636, 22615908, 35777810, 25195135 and 4 more
- CDKN2A (cyclin dependent kinase inhibitor 2A): ExTRI2 (0 up, 6 down); PMID 23949224, 35192356
- CEBPA (CCAAT enhancer binding protein alpha): ExTRI2, NTNU Curated (0 up, 2 down); PMID 17239350
- DCLK3 (doublecortin like kinase 3): ExTRI2; PMID 28195176
- F10 (coagulation factor X): ExTRI2; PMID 12379114
- KCNIP3 (potassium voltage-gated channel interacting protein 3): ExTRI2; PMID 36831504
- LTA (lymphotoxin alpha): CytReg (0 up, 2 down); PMID 15052269
- MDM2 (MDM2 proto-oncogene): ExTRI2, TRRUST, SIGNOR, GEREDB, DoRothEA_A (0 up, 7 down); PMID 19505873, 14990790
- MIR223 (microRNA 223): ExTRI2 (0 up, 3 down); PMID 35624466
- MIR22HG (MIR22 host gene): ExTRI2 (0 up, 2 down); PMID 35624466
- MLH1 (mutL homolog 1): ExTRI2; PMID 31530880, 28195176
- OGG1 (8-oxoguanine DNA glycosylase): ExTRI2 (2 up, 1 down); PMID 20837600, 15929986
- PIN1 (peptidylprolyl cis/trans isomerase, NIMA-interacting 1): ExTRI2, NTNU Curated (0 up, 4 down); PMID 20580132
- PPP2R2B (protein phosphatase 2 regulatory subunit Bbeta): ExTRI2, TRRUST (0 up, 2 down); PMID 20533062
- RALY (RALY heterogeneous nuclear ribonucleoprotein): ExTRI2; PMID 14645924
- SERPINE1 (serpin family E member 1): ExTRI2; PMID 7803688
- TP53 (tumor protein p53): ExTRI2 (4 up, 2 down); PMID 26439195, 22615908, 35192356, 14990790

Targets with no sign in the literature, given a positive sign by the database's default rules (46):
- APAF1 (apoptotic peptidase activating factor 1): ExTRI2; PMID 15944155
- APP (amyloid beta precursor protein): ExTRI2; PMID 33084855
- ASCL1 (achaete-scute family bHLH transcription factor 1): ExTRI2; PMID 37995683
- ASCL2 (achaete-scute family bHLH transcription factor 2): ExTRI2; PMID 37995683
- ATG9A (autophagy related 9A): ExTRI2; PMID 29180427, 32073997, 33084855
- B4GALT6 (beta-1,4-galactosyltransferase 6): ExTRI2; PMID 36928041
- BAX (BCL2 associated X, apoptosis regulator): ExTRI2; PMID 15944155
- BCL2L1 (BCL2 like 1): ExTRI2; PMID 15944155
- BGLAP (bone gamma-carboxyglutamate protein): NTNU Curated; PMID 23752226
- CCND1 (cyclin D1): ExTRI2; PMID 27313685
- CD40 (CD40 molecule): ExTRI2; PMID 7576179
- CD44 (CD44 molecule (IN blood group)): ExTRI2, NTNU Curated; PMID 23752226
- CDKN1B (cyclin dependent kinase inhibitor 1B): ExTRI2; PMID 27121343
- CLCN5 (Cl-/H+ antiporter 5): ExTRI2, TRRUST; PMID 15086899
- CLDN1 (claudin 1): NTNU Curated; PMID 23752226
- CLDN4 (claudin 4): NTNU Curated; PMID 23752226
- CLDN7 (claudin 7): NTNU Curated; PMID 23752226
- DBH (dopamine beta-hydroxylase): ExTRI2; PMID 18338249
- DUT (deoxyuridine triphosphatase): ExTRI2; PMID 10794525
- ERBB2 (erb-b2 receptor tyrosine kinase 2): ExTRI2; PMID 19058300
- FCGR2B (Fc gamma receptor IIb): ExTRI2; PMID 19758787
- FN1 (fibronectin 1): ExTRI2, NTNU Curated; PMID 23752226
- GNRH2 (gonadotropin releasing hormone 2): ExTRI2; PMID 12663744
- IER3 (immediate early response 3): ExTRI2, NTNU Curated; PMID 11844788
- IFNG (interferon gamma): ExTRI2, TRRUST, GEREDB, NTNU Curated; PMID 12836278
- IGFBP2 (insulin like growth factor binding protein 2): ExTRI2; PMID 9741833
- IL12RB2 (interleukin 12 receptor subunit beta 2): ExTRI2; PMID 22509293
- LGR5 (leucine rich repeat containing G protein-coupled receptor 5): ExTRI2, NTNU Curated; PMID 23752226
- LRP8 (LDL receptor related protein 8): ExTRI2; PMID 38187774
- MMP9 (matrix metallopeptidase 9): ExTRI2; PMID 31281549
- MUC4 (mucin 4, cell surface associated): TRRUST; PMID 11418607
- MYC (MYC proto-oncogene, bHLH transcription factor): ExTRI2; PMID 26573731
- OCLN (occludin): ExTRI2; PMID 23752226
- PDPN (podoplanin): ExTRI2; PMID 17343736
- PEBP1 (phosphatidylethanolamine binding protein 1): ExTRI2; PMID 24481661
- PROCR (protein C receptor): ExTRI2; PMID 10777534
- PRPS2 (phosphoribosyl pyrophosphate synthetase 2): ExTRI2; PMID 27448979
- PTPRC (protein tyrosine phosphatase receptor type C): ExTRI2; PMID 21637389
- SDC1 (syndecan 1): ExTRI2; PMID 27448979
- SNAI1 (snail family transcriptional repressor 1): ExTRI2, NTNU Curated; PMID 23752226, 24481661
- SORT1 (sortilin 1): ExTRI2; PMID 35976706
- TARBP2 (TARBP2 subunit of RISC loading complex): ExTRI2; PMID 16343534
- TFRC (transferrin receptor): ExTRI2; PMID 1662807
- TNFSF8 (TNF superfamily member 8): ExTRI2; PMID 9349718
- VIM (vimentin): ExTRI2, NTNU Curated; PMID 23752226
- YY1 (YY1 transcription factor): ExTRI2; PMID 24481661

Regulator: TFAP4 (transcription factor AP-4)
